TP0556351
Type: peptide

Targets:
MMP12 [MMP12] (inhibitor, inhibition; pIC50 5.9; human; PMID 35687819)
MMP13 [MMP13] (inhibitor, inhibition; pIC50 6.8; human; PMID 35687819)
MMP14 [MMP14] (inhibitor, inhibition; pIC50 5.7; human; PMID 35687819)
MMP2 [MMP2] (inhibitor, inhibition, selective; pIC50 9.7; human; PMID 35687819)
MMP8 [MMP8] (inhibitor, inhibition; pIC50 5.4; human; PMID 35687819)
MMP9 [MMP9] (inhibitor, inhibition; pIC50 5.1; human; PMID 35687819)